TFA2 (SGD:S000001770)
GO-CAM causal activity model. Organism: Saccharomyces cerevisiae S288C.

Annotated activities:
- TFA2 acts in transcription by RNA polymerase II [direct assay: PMID 7961670]
Other statements:
- TFA2 (contributes to RNA polymerase II complex binding) [direct assay: PMID 8702741]
- TFA2 (contributes to TFIIH-class transcription factor complex binding) [direct assay: PMID 8702741]
- TFA2 (contributes to single-stranded DNA binding) [direct assay: PMID 9271406]
- TFA2 (part of transcription factor TFIIE complex) [physical interaction: PMID 9188494]
- TFA2 (part of transcription preinitiation complex) [direct assay: PMID 22751016]